an (omega-1)-ethyl fatty acid (cpd41302) in ModelSEED biochemistry

formula C3H6O2R, charge 0; SMILES CC*C(=O)O

Synonyms: (omega-1)-ethyl fatty acid anion

ChEBI 84493

Consumed in:
- O2 + an (omega-1)-ethyl fatty acid + reduced [NADPH--hemoprotein reductase] <=> H2O + H+ + an (omega-1)-hydroxy fatty acid + oxidized [NADPH--hemoprotein reductase] (rxn51940)
- O2 + an (omega-1)-ethyl fatty acid + reduced [NADPH--hemoprotein reductase] <=> H2O + H+ + an (omega-1)-hydroxy-long-chain fatty acid + oxidized [NADPH--hemoprotein reductase] (rxn54964)